Events in order:
1. Molecular initiating event: Inhibition, Aromatase [molecular level]
2. Key event: Inhibition, aromatase activity in plasma [tissue level]
3. Key event: Reduction, Plasma 17beta-estradiol concentrations [organ level]
4. Key event: Reduction, Plasma vitellogenin concentrations [organ level]
5. Key event: Reduction, Vitellogenin accumulation into oocytes and oocyte growth/development [cellular level]
6. Adverse outcome: Growth, reduction [individual level]
7. Adverse outcome: Reduction, Cumulative fecundity and spawning [individual level]
8. Adverse outcome: Decreased, Population trajectory [population level]

Causal links:
- Inhibition, Aromatase -> Inhibition, aromatase activity in plasma (adjacent)
- Inhibition, aromatase activity in plasma -> Reduction, Plasma 17beta-estradiol concentrations (adjacent)
- Reduction, Plasma 17beta-estradiol concentrations -> Reduction, Plasma vitellogenin concentrations (adjacent)
- Reduction, Plasma vitellogenin concentrations -> Reduction, Vitellogenin accumulation into oocytes and oocyte growth/development (adjacent)
- Reduction, Vitellogenin accumulation into oocytes and oocyte growth/development -> Reduction, Cumulative fecundity and spawning (adjacent)
- Reduction, Vitellogenin accumulation into oocytes and oocyte growth/development -> Growth, reduction (adjacent)
- Reduction, Cumulative fecundity and spawning -> Decreased, Population trajectory (adjacent)

Name: Aromatase inhibition leads to reproductive toxicity (including growth and developmental toxicity) in adult female zebrafish
Adverse outcome pathway 549, AOP-Wiki. Short name: Aromatase inhibition leads to reproductive toxicity

Evidence for chemical initiation (Inhibition, Aromatase):
Characterization of chemical properties: Chemicals are known to inhibit aromatase activity through two primary molecular mechanisms. Steroid-like structures can inhibit the enzyme at its active site, with structures having ∆4 positioned double bonds generally acting as stronger inhibitors than those with ∆5 positioned double bonds (Petkov et al. 2009). Non-steroidal aromatase inhibitors generally act by interfering with electron transfer via the cytochrome P450 heme group of the aromatase enzyme, with greater nucleophilicity of the heteroatom contributing to greater potency as an inhibitor (Petkov et al. 2009). Petkov et al. (Petkov et al. 2009) have provided a detailed analysis of structural categorization of chemicals as potential steroidal or non-steroidal aromatase inhibitors.

Regulatory relevance (Reduction, Cumulative fecundity and spawning):
Cumulative fecundity is the most apical endpoint considered in the OECD 229 Fish Short Term Reproduction Assay. The OECD 229 assay serves as screening assay for endocrine disruption and associated reproductive impairment (OECD 2012). Fecundity is also an important apical endpoint in the Medaka Extended One Generation Reproduction Test (MEOGRT; OECD Test Guideline 240; OECD 2015).
A variety of fish life cycle tests also include cumulative fecundity as an endpoint (OECD 2008).

Known modulating factors:
Modulating Factor (MF) | Influence or Outcome | KER(s) involved
| |